MNXR171222: UDP-alpha-D-glucose:protopanaxatriol 6-O-glucosyltransferase

Reaction: UDP + H(+) + (20S)-ginsenoside Rh1 = UDP-alpha-D-glucose + (20S)-protopanaxatriol
Mass and charge balanced.
Compounds:
- UDP (MNXM1102128; chebi:58223), C9H11N2O12P2, charge -3, SMILES O=C1C=CN([C@@H]2O[C@H](COP(=O)([O-])OP(=O)([O-])[O-])[C@@H](O)[C@H]2O)C(=O)N1
- H(+) (MNXM1; mnx:PROTON), H, charge 1, SMILES [H+]
- (20S)-ginsenoside Rh1 (MNXM727606; chebi:142487), C36H62O9, charge 0, SMILES CC(C)=CCC[C@](C)(O)[C@H]1CC[C@]2(C)[C@@H]1[C@H](O)C[C@@H]1[C@@]3(C)CC[C@H](O)C(C)(C)[C@@H]3[C@@H](O[C@@H]3O[C@H](CO)[C@@H](O)[C@H](O)[C@H]3O)C[C@]12C
- UDP-alpha-D-glucose (MNXM1364019; chebi:58885), C15H22N2O17P2, charge -2, SMILES O=C1C=CN([C@@H]2O[C@H](COP(=O)([O-])OP(=O)([O-])O[C@H]3O[C@H](CO)[C@@H](O)[C@H](O)[C@H]3O)[C@@H](O)[C@H]2O)C(=O)N1
- (20S)-protopanaxatriol (MNXM145876; chebi:75951), C30H52O4, charge 0, SMILES CC(C)=CCC[C@](C)(O)[C@H]1CC[C@]2(C)[C@@H]1[C@H](O)C[C@@H]1[C@@]3(C)CC[C@H](O)C(C)(C)[C@@H]3[C@@H](O)C[C@]12C
EC numbers: 2.4.1.367 (ginsenoside 6-O-glucosyltransferase); 2.4.1.dw

The same reaction in each source database:
- KEGG R12388 (UDP-alpha-D-glucose:protopanaxatriol 6-O-glucosyltransferase): UDP-glucose + Protopanaxatriol <=> UDP + Ginsenoside Rh1
- MetaCyc RXN-19705: UDP-alpha-D-glucose + protopanaxatriol => ginsenoside Rh1 + UDP + H+
- Rhea 58952: (20S)-protopanaxatriol + UDP-alpha-D-glucose = (20S)-ginsenoside Rh1 + UDP + H(+)
- ModelSEED rxn40497: UDP-glucose + Protopanaxatriol = UDP + ginsenoside Rh1
